Curated chemical-gene interactions, Comparative Toxicogenomics Database
Organism: Gobiocypris rarus

The compound affects the expression of mRNA:
- AR, CYP11A1, CYP17A1, CYP19A1A, CYP19A1B, ESR1, GNRH3, STAR, THRAB, VTG1 (PMID 31550567)

The compound results in decreased expression of mRNA:
- DIO2, TTR (PMID 31550567)

The compound results in increased expression of mRNA:
- DIO3B (PMID 31550567)

Compound: Thiamethoxam (MeSH D000077922)
